Causal activity model. Organism: Mus musculus.

1. pyruvate carboxylase activity, enabled by Pcx [mutant phenotype: PMID 31006591]
   occurs in: mitochondrial matrix [PMID 26767982]
   part of: glyceraldehyde-3-phosphate biosynthetic process (occurs in white fat) [PMID 18662986]
   provides input for step 2 (Mdh2 L-malate dehydrogenase (NAD+) activity)
2. L-malate dehydrogenase (NAD+) activity, enabled by Mdh2 [direct assay: PMID 1203052]
   occurs in: mitochondrial matrix [PMID 5496232]
   part of: glyceraldehyde-3-phosphate biosynthetic process (occurs in white fat) [PMID 18662986]
   provides input for step 3 (Slc25a10 malate transmembrane transporter activity)
3. malate transmembrane transporter activity, enabled by Slc25a10 [mutant phenotype, sequence orthology: PMID 16027120, PMID 9733776]
   occurs in: mitochondrial inner membrane [PMID 10567211, PMID 16027120]
   part of: glyceraldehyde-3-phosphate biosynthetic process (occurs in white fat) [PMID 19825180]
   provides input for step 4 (Mdh1 L-malate dehydrogenase (NAD+) activity)
4. L-malate dehydrogenase (NAD+) activity, enabled by Mdh1 [direct assay, mutant phenotype: PMID 5770240, PMID 7698769]
   occurs in: cytosol [PMID 5770240]
   part of: glyceraldehyde-3-phosphate biosynthetic process (occurs in white fat) [PMID 18662986]
   provides input for step 5 (Pck1 phosphoenolpyruvate carboxykinase (GTP) activity)
5. phosphoenolpyruvate carboxykinase (GTP) activity, enabled by Pck1 [mutant phenotype: PMID 10938127, PMID 15347677]
   occurs in: cytosol [PMID 19458124]
   part of: glyceraldehyde-3-phosphate biosynthetic process (occurs in white fat) [PMID 11792850]
   provides input for step 6 (Eno1 phosphopyruvate hydratase activity)
6. phosphopyruvate hydratase activity, enabled by Eno1 [mutant phenotype: PMID 30679508]
   occurs in: cytosol [PMID 23512986]
   part of: glyceraldehyde-3-phosphate biosynthetic process (occurs in white fat) [PMID 18662986]
   provides input for step 7 (Pgam1 phosphoglycerate mutase activity)
7. phosphoglycerate mutase activity, enabled by Pgam1 [direct assay: PMID 11250083]
   occurs in: cytosol [PMID 23512986]
   part of: glyceraldehyde-3-phosphate biosynthetic process (occurs in white fat) [PMID 18662986]
   provides input for step 8 (Pgk1 phosphoglycerate kinase activity)
8. phosphoglycerate kinase activity, enabled by Pgk1 [direct assay: PMID 4817529]
   occurs in: cytosol [PMID 4262895]
   part of: glyceraldehyde-3-phosphate biosynthetic process (occurs in white fat) [PMID 18662986]
   provides input for step 9 (Gapdh glyceraldehyde-3-phosphate dehydrogenase (NAD+) (phosphorylating) activity)
9. glyceraldehyde-3-phosphate dehydrogenase (NAD+) (phosphorylating) activity, enabled by Gapdh [direct assay: PMID 28258188]
   occurs in: cytosol [PMID 23512986]
   part of: glyceraldehyde-3-phosphate biosynthetic process (occurs in white fat) [PMID 18662986]
   provides input for step 10 (Tpi1 triose-phosphate isomerase activity)
10. triose-phosphate isomerase activity, enabled by Tpi1 [direct assay: PMID 19289113]
   occurs in: cytosol [PMID 23665338]
   part of: glyceraldehyde-3-phosphate biosynthetic process (occurs in white fat) [PMID 18662986]
   provides input for step 11 (Gpd1 glycerol-3-phosphate dehydrogenase [NAD(P)+] activity)
11. glycerol-3-phosphate dehydrogenase [NAD(P)+] activity, enabled by Gpd1 [direct assay: PMID 6105153]
   occurs in: cytosol [PMID 26049045]
   part of: glyceraldehyde-3-phosphate biosynthetic process (occurs in white fat) [PMID 18662986]

Gene products: Eno1, Gapdh, Gpd1, Mdh1, Mdh2, Pck1, Pcx, Pgam1, Pgk1, Slc25a10, Tpi1

Model: Glyceraldehyde-3-phosphate biosynthetic process 1 (Mouse)